Organism: Homo sapiens

Receptors in cell-cell communication lists:
HHLA2 (HERV-H LTR-associating protein 2): listed by Cellinker (via LIANA)

Ligand: KIR3DL3
Protein name: Killer cell immunoglobulin-like receptor 3DL3